# Try4
Organism: Mus musculus
Protein name: Trypsin-4

Receptors in cell-cell communication lists:
F2r (Proteinase-activated receptor 1): listed by CellChatDB v2, LIANA mouse consensus, OmniPath ligrecextra; PARs signalling; secreted signaling; KEGG: mmu04080; stimulation
F2rl1 (Proteinase-activated receptor 2): listed by CellChatDB v2, LIANA mouse consensus, OmniPath ligrecextra; PARs signalling; secreted signaling; KEGG: mmu04080; stimulation; PMID 10978167
F2rl2 (Proteinase-activated receptor 3): listed by CellChatDB v2, LIANA mouse consensus, OmniPath ligrecextra; PARs signalling; secreted signaling; KEGG: mmu04080; stimulation
F2rl3 (Proteinase-activated receptor 4): listed by CellChatDB v2, LIANA mouse consensus, OmniPath ligrecextra; PARs signalling; secreted signaling; KEGG: mmu04080; stimulation
Pard3 (Partitioning defective 3 homolog): listed by CellChatDB v2, LIANA mouse consensus; PARs signalling; secreted signaling; KEGG: mmu04080
G3XA13: listed by OmniPath ligrecextra; stimulation